A biochemical reaction

Equation:
Guanosine 3'-diphosphate 5'-triphosphate + H2O <=> Guanosine 3',5'-bis(diphosphate) + Orthophosphate

Compounds:
- H2O (C00001, H2O)
- Orthophosphate (C00009, H3PO4)
- Guanosine 3',5'-bis(diphosphate) (C01228, C10H17N5O17P4)
- Guanosine 3'-diphosphate 5'-triphosphate (C04494, C10H18N5O20P5)

Substrate-product pairs:
- Guanosine 3',5'-bis(diphosphate) / Guanosine 3'-diphosphate 5'-triphosphate (RC00002)

Pathways:
- Purine metabolism (map00230)
- Metabolic pathways (map01100)

The reaction described above: guanosine 3'-diphosphate 5'-triphosphate 5'-phosphohydrolase
KEGG reaction R03409

Enzymes:
- exopolyphosphatase (EC 3.6.1.11)
- guanosine-5'-triphosphate,3'-diphosphate phosphatase (EC 3.6.1.40)

Orthologs:
- exopolyphosphatase (PRUNE, PPX1, K01514): human PRUNE1; budding yeast PPX1
- exopolyphosphatase / guanosine-5'-triphosphate,3'-diphosphate pyrophosphatase (ppx-gppA, K01524): E. coli ppx, gpp

Cross-references:
- RHEA: 13076
